Pathway figure: Reactome pathway analysis of the differentially expressed genes that were found to be statistically significant in the comparison of Lalahan Male Anagen vs Catagen
Paper: Investigating RNA-Seq-based differential gene expression during hair
follicle development in Angora goat skin. Senem Esin Selçuk, et al. J Anim Sci Technol. 2026 Jan;68(1). PMC12902665, F9
Candidate Homo sapiens genes, from OCR of the figure and alias matching: VIM, ACTN3, TNNT3, TCAP, ACTN2, NEB, DES, TMOD1, SLC8A3, MYL2, TRDN, MYL11, ATP2A1, RYR1, CORIN, CAMK2A, KCNE3, NOS1, CASQ1, ATP1A2, KRTAP11-1, KRTAP24-1, KRTAP9-1, KRTAP13-3, KRTAP15-1, IVL, KRTAP3-1, KRT71, KRTAP8-1, KRT26, KRT74, KRT33A, KRT72, KRT73, KRT28, KRT27, DSG4, KRT36, KRT39, KRT84, KRT75, KRT32, DSC2, KRT40, RPTN

Caption: The Reactome pathway analysis of the differentially expressed genes that were found to be statistically significant in the comparison of Lalahan Male Anagen vs Catagen
